Reaction: PMF (MNXM01) [side 1] + cefotaxime (MNXM729556) [side 2] = PMF (MNXM01) [side 2] + cefotaxime (MNXM729556) [side 1]
Mass and charge balanced. Transport between compartments.

The same reaction in each source database:
- ModelSEED: H+ [outside] + Cefotaxime [inside] = H+ [inside] + Cefotaxime [outside]

Names: cefotaxime efflux transport; CFTXMt

Source identifiers: ModelSEED rxn30464
MetaNetX MNXR179220
